A KEGG ortholog group

Functional classification
  KEGG Orthology (KO) > Brite Hierarchies > Protein families: genetic information processing > Transcription factors
  Transcription factors > Eukaryotic type > Zinc finger > Cys2His2 metabolic regulators in fungi

The ortholog described above: metallothionein expression activator
KEGG ortholog K09238
Symbol: ACE2

Genes in model organisms
  Saccharomyces cerevisiae (budding yeast): ACE2
  Schizosaccharomyces pombe (fission yeast): ace2

References
  Laabs TL et al. ACE2 is required for daughter cell-specific G1 delay in Saccharomyces cerevisiae. Proc Natl Acad Sci U S A 100:10275-80 (2003) doi:10.1073/pnas.1833999100
  Ubersax JA et al. Targets of the cyclin-dependent kinase Cdk1. Nature 425:859-64 (2003) doi:10.1038/nature02062
  Mulhern SM et al. Candida albicans transcription factor Ace2 regulates metabolism and is required for filamentation in hypoxic conditions. Eukaryot Cell 5:2001-13 (2006) doi:10.1128/EC.00155-06
